MNXR116095: nucleoside diphosphate phosphatase

Reaction: H(+) + a nucleoside 5'-phosphate + phosphate = a nucleoside diphosphate + H2O
Mass and charge balanced.
Compounds:
- H(+) (MNXM1; mnx:PROTON), H, charge 1, SMILES [H+]
- a nucleoside 5'-phosphate (MNXM737907; chebi:57867), C5H7O6P*2, charge -2, SMILES [*][C@@H]1[C@H](O)[C@@H](COP(=O)([O-])[O-])O[C@H]1[*]
- phosphate (MNXM9; chebi:43474), HO4P, charge -2, SMILES [H]OP(=O)([O-])[O-]
- a nucleoside diphosphate (MNXM735701; metacycM:Nucleoside-Diphosphates), C5H7O9P2*2, charge -3, SMILES [*][C@@H]1[C@H](O)[C@@H](COP(=O)([O-])OP(=O)([O-])[O-])O[C@H]1[*]
- H2O (WATER; mnx:WATER), H2O, charge 0, SMILES [H]O[H]
EC numbers: 3.6.1.6 (nucleoside diphosphate phosphatase)

The same reaction in each source database:
- MetaCyc NUCLEOSIDE-DIPHOSPHATASE-RXN: a nucleoside diphosphate + H2O => a nucleoside 5'-monophosphate + phosphate + H+
